Nonalcoholic Steatohepatitis
Organism: Homo sapiens
Source: DisGeNet, disease

Members (42):
ABCB4, ACE, ADIPOQ, B3GAT1, CD14, CSF2, CYP17A1, CYP1A2, CYP2E1, F2, FAS, FGF21, GSTA1, GSTM1, GSTP1, GSTT1, IKBKG, IL1A, IL3, IL4, JAK2, LAMA1, LDLR, LEP, LIF, MMP1, NFE2L2, NR1H4, PNPLA3, PPARA, PPARD, PRF1, RAG2, SCARB1, SERPINB2, SIRT1, SREBF1, STC2, TGFB1, TM6SF2, TNFRSF1B, XBP1